Organism: Homo sapiens

Receptors in cell-cell communication lists:
DCC (Netrin receptor DCC): listed by ConnectomeDB2025; PMID 24400119
NEO1 (Neogenin): listed by ConnectomeDB2025; inferred from the human pair; PMID 35544694

Ligand: CBLN4
Protein name: Cerebellin-4